MNXR173480: R06200

Reaction: D-cellobiose = 2 Cellulose + H2O
Not balanced or not checked.
Compounds:
- D-cellobiose (MNXM726888; chebi:17057), C12H22O11, charge 0, SMILES OC[C@H]1O[C@@H](O[C@H]2[C@H](O)[C@@H](O)C(O)O[C@@H]2CO)[C@H](O)[C@@H](O)[C@@H]1O
- Cellulose (MNXM94643; seedM:cpd11746)
- H2O (WATER; mnx:WATER), H2O, charge 0, SMILES [H]O[H]
EC numbers: 3.2.1.4 (cellulase); 3.2.1.91 (cellulose 1,4-beta-cellobiosidase (non-reducing end))

The same reaction in each source database:
- ModelSEED rxn15597 (R06200): H2O + 2 Cellulose = CELB
